Organism: Orientia tsutsugamushi (strain Ikeda) (Rickettsia tsutsugamushi)

Sub-pathway: D-glyceraldehyde 3-phosphate from glycerone phosphate
Step 1 of 1: Triosephosphate isomerase, gene tpiA (OTT_1338), UniProt B3CTU9, EC 5.3.1.1
  D-glyceraldehyde 3-phosphate = dihydroxyacetone phosphate [RHEA:18585]
  Location: Cytoplasm
  Function: Involved in the gluconeogenesis. Catalyzes stereospecifically the conversion of dihydroxyacetone phosphate (DHAP) to D-glyceraldehyde-3-phosphate (G3P).
  Evidence for the pathway: by sequence model

Sub-pathway: pyruvate from D-glyceraldehyde 3-phosphate
Step 2 of 5: Phosphoglycerate kinase, gene pgk (OTT_0004), UniProt B3CQC3, EC 2.7.2.3
  (2R)-3-phosphoglycerate + ATP = (2R)-3-phospho-glyceroyl phosphate + ADP [RHEA:14801]
  Location: Cytoplasm
  Evidence for the pathway: by sequence model

Pathway: glycolysis (carbohydrate degradation) in Orientia tsutsugamushi (strain Ikeda) (Rickettsia tsutsugamushi).
